Receptor: Cachd1
Organism: Mus musculus
Protein name: VWFA and cache domain-containing protein 1

Ligands in cell-cell communication lists:
Ecm1 (Extracellular matrix protein 1): listed by Cain 2020, OmniPath ligrecextra, Skelly 2018
Hhipl2 (HHIP-like protein 2): listed by Cain 2020, OmniPath ligrecextra, Skelly 2018
Lta (Lymphotoxin-alpha): listed by Cain 2020, OmniPath ligrecextra, Skelly 2018